diacylglyceryl-N,N,N-trimethylhomoserine (16:0/18:1(9Z)) (cpd30258) in ModelSEED biochemistry

Formed in:
- 3 S-Adenosyl-L-methionine + diacylglycerolhomoserine (16:0/18:1(9Z)) <=> 3 S-Adenosyl-homocysteine + 3 H+ + diacylglyceryl-N,N,N-trimethylhomoserine (16:0/18:1(9Z)) (rxn35136)
Consumed in:
- 2 NADH + O2 + 2 H+ + diacylglyceryl-N,N,N-trimethylhomoserine (16:0/18:1(9Z)) <=> 2 H2O + 2 NAD + diacylglyceryl-N,N,N-trimethylhomoserine (16:0/18:2(9Z,12Z)) (rxn34936)